Pathway: L-lysine biosynthesis via DAP pathway
Organism: Rhodopseudomonas palustris (strain ATCC BAA-98 / CGA009)

Class: Amino-acid biosynthesis

Sub-pathway: (S)-tetrahydrodipicolinate from L-aspartate
Step 4 of 4: 4-hydroxy-tetrahydrodipicolinate reductase, gene dapB (RPA0339), UniProt Q6NCX8, EC 1.17.1.8
  (S)-2,3,4,5-tetrahydrodipicolinate + NAD(+) + H2O = (2S,4S)-4-hydroxy-2,3,4,5-tetrahydrodipicolinate + NADH + H(+) [RHEA:35323]
  (S)-2,3,4,5-tetrahydrodipicolinate + NADP(+) + H2O = (2S,4S)-4-hydroxy-2,3,4,5-tetrahydrodipicolinate + NADPH + H(+) [RHEA:35331]
  Location: Cytoplasm
  Evidence for the pathway: by sequence model

Sub-pathway: LL-2,6-diaminopimelate from (S)-tetrahydrodipicolinate (succinylase route)
Step 1 of 3: 2,3,4,5-tetrahydropyridine-2,6-dicarboxylate N-succinyltransferase, gene dapD (RPA0626), UniProt Q6NC47, EC 2.3.1.117
  (S)-2,3,4,5-tetrahydrodipicolinate + succinyl-CoA + H2O = (S)-2-succinylamino-6-oxoheptanedioate + CoA [RHEA:17325]
  Location: Cytoplasm
  Evidence for the pathway: by sequence model
Step 3 of 3: Succinyl-diaminopimelate desuccinylase, gene dapE (RPA0624), UniProt Q6NC49, EC 3.5.1.18
  N-succinyl-(2S,6S)-2,6-diaminopimelate + H2O = (2S,6S)-2,6-diaminopimelate + succinate [RHEA:22608]
  Cofactors: Zn(2+), Co(2+)
  Function: Catalyzes the hydrolysis of N-succinyl-L,L-diaminopimelic acid (SDAP), forming succinate and LL-2,6-diaminopimelate (DAP), an intermediate involved in the bacterial biosynthesis of lysine and meso-diaminopimelic acid, an essential component of bacterial cell walls.
  Evidence for the pathway: by sequence model

Sub-pathway: DL-2,6-diaminopimelate from LL-2,6-diaminopimelate
Step 1 of 1: Diaminopimelate epimerase, gene dapF (RPA0250), UniProt Q6ND59, EC 5.1.1.7
  (2S,6S)-2,6-diaminopimelate = meso-2,6-diaminopimelate [RHEA:15393]
  Location: Cytoplasm
  Function: Catalyzes the stereoinversion of LL-2,6-diaminopimelate (L,L-DAP) to meso-diaminopimelate (meso-DAP), a precursor of L-lysine and an essential component of the bacterial peptidoglycan.
  Evidence for the pathway: by sequence model
